# divL

Organism: Caulobacter vibrioides
Source: iPTMnet
Note: the organism is that of the substrates

Substrates (phosphorylation sites) (1):
- divL: Y550 (UniProt); PMID 10557274
